Review of the endocrine organ–like tumor hypothesis of cancer cachexia in pancreatic ductal adenocarcinoma
Review of the endocrine organ–like tumor hypothesis of cancer cachexia in pancreatic ductal adenocarcinoma. Ying-Chun Yu, et al. Front Oncol. 2022;12:1057930. PMC9713001, F6

Mechanistic role of miRNAs in PDAC cachexia. (A) Downregulated microRNAs (miRNAs) are indicated in green, and upregulated miRNAs are indicated in red. Based on the literature, miRNAs participate in the regulation of PDAC progression and metastasis, overcoming host immune responses, and the development of chemoresistance. (B). miRNAs associated with PDAC-CC are primarily involved in KRAS-MAPK, PI3K-AKT, JAK-STAT, and TGF-β, NF-κB and p38-MAPK signaling pathway … etc. miRNAs can be detected in tumor and serum and mediate crosstalk in the tumor microenvironment between tumor, muscle, and adipocytes, which are associated with the development of PDAC-CC. Some microRNAs are tissue specific. For example, miR-21 (TLR7-JUN), miR-155, let-7d and miR373 are specific contributed to muscle wasting in PDAC-CC (see in detail). The most common genes, such as IL-6R, FOXO1, PDK4, and ZIP14, had been associated with muscle wasting in cachexia. In adipocytes, specific microRNAs may mediate the transcription factors C/EBPβ/δ, C/EBPα, and PPARγ, resulting in adipogenesis.

Possible Homo sapiens genes, matched automatically to the figure's text: MIR200A, PTEN, PDCD4, HOXA3, TIMP2, MIR4295, MIR221, MIR196B, ZEB1, VHL, TFAP2C, ZEB2, SOCS3, SOCS1, HOXA1, MIR210, MIR126, STAT3, SMAD2, STAT1, MIR421, SMAD4, SOCS6, MIR373, TGFBR2, CEBPB, FOXO1, JUNB, CAV1, BNIP3, UCP1
Possible Mus musculus genes, matched automatically to the figure's text: Mir200a, Pten, Pdcd4, Hoxa3, Fasl, Mir221, Mir196b, Il1, Zeb1, Vhl, Tfap2c, Zeb2, Socs3, Socs1, Hoxa1, Mir210, ras, Stat3, Smad2, Stat1, Mir421, Notch1, Smad4, Socs6, Tgfbr2, Cebpb, Foxo1, Junb, Cav1, Bnip3, Ucp1
